ins-19
Organism: Caenorhabditis elegans

Receptors in cell-cell communication lists:
daf-2 (Insulin-like receptor): listed by Armingol 2022; Insulin signaling; secreted; ILP to IGFR; literature supported